MNXR116055: methionyl-tRNA formyltransferase

Reaction: a tetrahydrofolate (MNXM13027) + an N-formyl-L-methionyl-[initiator tRNAmet] (MNXM168540) = an L-methionyl-[elongator tRNAMet] (MNXM731227) + an N10-formyltetrahydrofolate (MNXM8615)
Not balanced or not checked.
Compounds:
- a tetrahydrofolate (MNXM13027; metacycM:THF-GLU-N), C19H21N7O5*, charge -1, SMILES [*]C(=O)CC[C@H](NC(=O)C1=CC=C(NC[C@H]2CNC3=C(N2)C(=O)NC(N)=N3)C=C1)C(=O)[O-]
- an N-formyl-L-methionyl-[initiator tRNAmet] (MNXM168540; metacycM:N-formyl-L-methionyl-tRNAfmet), C34H43N12O23P3S*, charge -3, SMILES [*]OP(=O)([O-])OC[C@H]1O[C@@H](N2C=CC(N)=NC2=O)[C@H](O)[C@@H]1OP(=O)([O-])OC[C@H]1O[C@@H](N2C=CC(N)=NC2=O)[C@H](O)[C@@H]1OP(=O)([O-])OC[C@H]1O[C@@H](N2C=NC3=C(N)N=CN=C32)[C@H](OC(=O)[C@H](CCSC)NC=O)[C@@H]1O
- an L-methionyl-[elongator tRNAMet] (MNXM731227; metacycM:Charged-MET-tRNAs), C33H44N12O22P3S*, charge -2, SMILES [*]OP(=O)([O-])OC[C@H]1O[C@@H](N2C=CC(N)=NC2=O)[C@H](O)[C@@H]1OP(=O)([O-])OC[C@H]1O[C@@H](N2C=CC(N)=NC2=O)[C@H](O)[C@@H]1OP(=O)([O-])OC[C@H]1O[C@@H](N2C=NC3=C(N)N=CN=C32)[C@H](OC(=O)[C@@H]([NH3+])CCSC)[C@@H]1O
- an N10-formyltetrahydrofolate (MNXM8615; metacycM:FORMYL-THF-GLU-N), C20H21N7O6*, charge -1, SMILES [*]C(=O)CC[C@H](NC(=O)C1=CC=C(N(C=O)C[C@H]2CNC3=C(N2)C(=O)NC(N)=N3)C=C1)C(=O)[O-]
EC numbers: 2.1.2.9 (methionyl-tRNA formyltransferase)

The same reaction in each source database:
- MetaCyc METHIONYL-TRNA-FORMYLTRANSFERASE-RXN: an N10-formyltetrahydrofolate + an L-methionyl-[initiator tRNAMet] => a tetrahydrofolate + an N-formyl-L-methionyl-[initiator tRNAmet] + H+
